Reactions and enzymes of one metabolic pathway
- apiose 1-reductase (EC 1.1.1.114); inositol 2-dehydrogenase (EC 1.1.1.18) [Bacillus subtilis subsp. subtilis str. 168 iolG]: myo-inositol + NAD+ = 2,4,6/3,5-pentahydroxycyclohexanone + NADH + H+
   note: natural substrates
   ids: KEGG R01183; MetaCyc MYO-INOSITOL-2-DEHYDROGENASE-RXN; SABIO-RK 1420; BRENDA BR36703,BS187060
- inositol 2-dehydrogenase (EC 1.1.1.18) [Bacillus subtilis subsp. subtilis str. 168 iolG]; D-chiro-inositol 1-dehydrogenase (EC 1.1.1.369) [Bacillus subtilis subsp. subtilis str. 168 iolG]: 1D-chiro-inositol + NAD+ = 2D-2,3,5/4,6-pentahydroxycyclohexanone + NADH + H+
   note: natural substrates
   ids: MetaCyc RXN-14148; BRENDA BR50930
- inositol 2-dehydrogenase (EC 1.1.1.18) [Bacillus subtilis subsp. subtilis str. 168 iolG]; scyllo-inositol 2-dehydrogenase (NAD+) (EC 1.1.1.370) [Bacillus subtilis subsp. subtilis str. 168 iolX]: scyllo-inositol + NAD+ = 2,4,6/3,5-pentahydroxycyclohexanone + NADH + H+
   note: natural substrates
   ids: MetaCyc RXN-13779; SABIO-RK 15732; BRENDA BR50931,BS257119
- 2-keto-myo-inositol isomerase (EC 5.3.99.11) [Bacillus subtilis subsp. subtilis str. 168 iolI]: 2,4,6/3,5-pentahydroxycyclohexanone = 2D-2,3,5/4,6-pentahydroxycyclohexanone
   note: natural substrates
   ids: MetaCyc RXN-14178; BRENDA BR51007
Gene names in square brackets are Swiss-Prot proteins with that EC number.

Pathway: myo-, chiro- and scyllo-inositol degradation (MetaCyc pathway; reactions matched in BKMS-react)